Delayed endolymphatic hydrops
KEGG disease H01706
Category: Nervous system disease

Delayed endolymphatic hydrops (DEH) is a disorder, characterized by episodic vertigo that develops some time after the onset of a profound, typically unilateral sensorineural hearing loss. DEH can be differentiated from Meniere's disease. The age of onset of symptoms is typically in later childhood and adolescence or between 40 and 60 years of age. DEH probably is caused by atrophy or fibrous obliteration of the endolymphatic resorptive system of the membranous labyrinth. It has been reported that genetic factors may sometimes be the cause of this disease. Two types of DEH exist: the ipsilateral type, in which the ear with profound hearing loss suffers progressive endolymphatic hydrops, and the contralateral type, in which the formation of progressive endolymphatic hydrops takes place in the ear opposite to the previously deafened ear. DEH requires conservative treatment, such as that typically used for Meniere's disease, including the appropriate concomitant use of diuretics, such as isosorbide or steroids for at least 3-6 months. When recurrent episodic vertigo cannot be remedied through conservative treatment, labyrinthectomy and vestibular neurectomy on the deaf ear are curative for ipsilateral DEH. However, no such surgical treatment is available for the contralateral type.

Classification:
  Human diseases in ICD-11 classification > 10 Diseases of the ear or mastoid process > Diseases of inner ear > AB31  Episodic vestibular syndrome

Comment:
  See also H01495 Meniere disease.

Cross-references:
  ICD-11: AB31.0
  MeSH: D018159
  OMIM: 612097

References:
  Dodson KM et al. Familial unilateral deafness and delayed endolymphatic hydrops. Am J Med Genet A 143A:1661-5 (2007) doi:10.1002/ajmg.a.31741
  Kamei T. Delayed endolymphatic hydrops as a clinical entity. Int Tinnitus J 10:137-43 (2004)
